5,20-epoxytaxa-11-en-4alpha-yl acetate,[reduced NADPH---hemoprotein reductase]:oxygen oxidoreductase (9alpha-hydroxylating)
KEGG reaction R13550

Equation
5,20-Epoxytaxa-11-en-4alpha-yl acetate + [Reduced NADPH---hemoprotein reductase] + Oxygen <=> 5,20-Epoxy-9alpha-hydroxytaxa-11-en-4alpha-yl acetate + [Oxidized NADPH---hemoprotein reductase] + H2O

Compounds
* H2O (C00001, H2O)
* Oxygen (C00007, O2)
* [Reduced NADPH---hemoprotein reductase] (C03024)
* [Oxidized NADPH---hemoprotein reductase] (C03161)
* 5,20-Epoxytaxa-11-en-4alpha-yl acetate (C23033, C22H34O3)
* 5,20-Epoxy-9alpha-hydroxytaxa-11-en-4alpha-yl acetate (C23070, C22H34O4)

Substrate-product pairs
* 5,20-Epoxytaxa-11-en-4alpha-yl acetate / 5,20-Epoxy-9alpha-hydroxytaxa-11-en-4alpha-yl acetate (RC01218)

Pathways
* Diterpenoid biosynthesis (map00904)
* Metabolic pathways (map01100)
* Biosynthesis of secondary metabolites (map01110)

Enzymes
* taxane 9alpha-hydroxylase (EC 1.14.14.185)

Orthologs
* taxane 9alpha-hydroxylase (CYP725A22, K27503)
